RMI1: pathway-derived functional interactions
Reactome functional interaction network. Organism: Homo sapiens.

- RMI1 acts on [catalysis, same complex, shared input] ATM, BARD1, BRCA1, BRCA2, BRIP1, DNA2, KAT5, MRE11, NBN, PALB2, RAD50, RAD51, RAD51AP1, RAD51B, RAD51C, RAD51D, RBBP8, SEM1, XRCC2, XRCC3.
- RMI1 acts on [catalysis, shared input] EXO1, WRN.
- RMI1 acts on [catalysis] TP53.
- RMI1 acts on and is acted on by [catalysis, same complex, shared input] BLM, RMI2, TOP3A.
- RMI1 is acted on by [catalysis, same complex, shared input] SPIDR.
- RMI1 is acted on by [catalysis] EME1, ERCC1, ERCC4, GEN1, MUS81, RTEL1, SLX1A, SLX4.
- RMI1 is functionally linked, without direction, to [same complex, same reaction, shared input] FIGNL1, FIRRM.
- RMI1 is functionally linked, without direction, to [same complex, shared input] ATR, ATRIP, CENPS, CHEK1, CLSPN, FAAP100, FAAP24, FANCA, FANCB, FANCC, FANCE, FANCF, FANCG, FANCL, FANCM, HES1, HUS1, RAD1, RAD17, RAD52, RAD9A, RAD9B, RFC2, RFC3, RFC4, RFC5, RHNO1, RPA1, RPA2, RPA3, TIMELESS, TIPIN, TOPBP1, UBE2T.